A KEGG ortholog group

Pathways:
- Lysosome (map04142)

The ortholog described above: MTOR-associated protein MEAK7
KEGG ortholog K27947
Symbol: MEAK7, TLDC1

Genes in model organisms:
- Homo sapiens (human): MEAK7
- Mus musculus (house mouse): Meak7
- Drosophila melanogaster (fruit fly): CG5149
- Caenorhabditis elegans (nematode): eak-7
- Arabidopsis thaliana (thale cress): AT5G06260
- Rattus norvegicus (rat): Meak7
- Danio rerio (zebrafish): meak7
- Oryza sativa japonica (Japanese rice): 4351549
